Organism: Histophilus somni (strain 129Pt) (Haemophilus somnus)

Member: tRNA-cytidine(32) 2-sulfurtransferase, gene ttcA (HS_0863), UniProt Q0I3K3, EC 2.8.1.-
  cytidine(32) in tRNA + S-sulfanyl-L-cysteinyl-[cysteine desulfurase] + AH2 + ATP => 2-thiocytidine(32) in tRNA + L-cysteinyl-[cysteine desulfurase] + A + AMP + diphosphate + H(+) [RHEA:57048]
  Cofactors: Mg(2+), [4Fe-4S] cluster
  Location: Cytoplasm
  Function: Catalyzes the ATP-dependent 2-thiolation of cytidine in position 32 of tRNA, to form 2-thiocytidine (s(2)C32). The sulfur atoms are provided by the cysteine/cysteine desulfurase (IscS) system.
  Evidence for the pathway: by sequence model

Pathway: tRNA modification in Histophilus somni (strain 129Pt) (Haemophilus somnus).
